Network: Mutation-caused aberrant SNCA to electron transfer in Complex I
KEGG network element N01042, Homo sapiens
Type: Variant

Definition
SNCA* -| CxI -> Q

Steps
1) SNCA* inhibits CxI (MT-ND1+MT-ND2+MT-ND3+MT-ND4+MT-ND5+MT-ND6+NDUFS1+NDUFS2+NDUFS3+NDUFS4+NDUFS5+NDUFS6+NDUFS7+NDUFS8+NDUFV1+NDUFV2+NDUFV3+NDUFA1+NDUFA2+NDUFA3+COXFA4+NDUFA5+NDUFA6+NDUFA7+NDUFA8+NDUFA9+NDUFA10+NDUFAB1+NDUFA11+NDUFA12+NDUFA13+NDUFB1+NDUFB2+NDUFB3+NDUFB4+NDUFB5+NDUFB6+NDUFB7+NDUFB8+NDUFB9+NDUFB10+NDUFB11+NDUFC1+NDUFC2).
2) CxI leads to Q (Ubiquinone).

Variants
6622v1 (SNCA*)  SNCA mutation

Metabolites
Ubiquinone (C00399)

Genes
SNCA; synuclein alpha (GeneID 6622)
ND1; NADH dehydrogenase, subunit 1 (complex I) (GeneID 4535)
ND2; MTND2 (GeneID 4536)
ND3; NADH dehydrogenase, subunit 3 (complex I) (GeneID 4537)
ND4; NADH dehydrogenase, subunit 4 (complex I) (GeneID 4538)
ND5; NADH dehydrogenase, subunit 5 (complex I) (GeneID 4540)
ND6; NADH dehydrogenase, subunit 6 (complex I) (GeneID 4541)
NDUFS1; NADH:ubiquinone oxidoreductase core subunit S1 (GeneID 4719)
NDUFS2; NADH:ubiquinone oxidoreductase core subunit S2 (GeneID 4720)
NDUFS3; NADH:ubiquinone oxidoreductase core subunit S3 (GeneID 4722)
NDUFS4; NADH:ubiquinone oxidoreductase subunit S4 (GeneID 4724)
NDUFS5; NADH:ubiquinone oxidoreductase subunit S5 (GeneID 4725)
NDUFS6; NADH:ubiquinone oxidoreductase subunit S6 (GeneID 4726)
NDUFS7; NADH:ubiquinone oxidoreductase core subunit S7 (GeneID 374291)
NDUFS8; NADH:ubiquinone oxidoreductase core subunit S8 (GeneID 4728)
NDUFV1; NADH:ubiquinone oxidoreductase core subunit V1 (GeneID 4723)
NDUFV2; NADH:ubiquinone oxidoreductase core subunit V2 (GeneID 4729)
NDUFV3; NADH:ubiquinone oxidoreductase subunit V3 (GeneID 4731)
NDUFA1; NADH:ubiquinone oxidoreductase subunit A1 (GeneID 4694)
NDUFA2; NADH:ubiquinone oxidoreductase subunit A2 (GeneID 4695)
NDUFA3; NADH:ubiquinone oxidoreductase subunit A3 (GeneID 4696)
NDUFA4; NDUFA4 mitochondrial complex associated (GeneID 4697)
NDUFA5; NADH:ubiquinone oxidoreductase subunit A5 (GeneID 4698)
NDUFA6; NADH:ubiquinone oxidoreductase subunit A6 (GeneID 4700)
NDUFA7; NADH:ubiquinone oxidoreductase subunit A7 (GeneID 4701)
NDUFA8; NADH:ubiquinone oxidoreductase subunit A8 (GeneID 4702)
NDUFA9; NADH:ubiquinone oxidoreductase subunit A9 (GeneID 4704)
NDUFA10; NADH:ubiquinone oxidoreductase subunit A10 (GeneID 4705)
NDUFAB1; NADH:ubiquinone oxidoreductase subunit AB1 (GeneID 4706)
NDUFA11; NADH:ubiquinone oxidoreductase subunit A11 (GeneID 126328)
NDUFA12; NADH:ubiquinone oxidoreductase subunit A12 (GeneID 55967)
NDUFA13; NADH:ubiquinone oxidoreductase subunit A13 (GeneID 51079)
NDUFB1; NADH:ubiquinone oxidoreductase subunit B1 (GeneID 4707)
NDUFB2; NADH:ubiquinone oxidoreductase subunit B2 (GeneID 4708)
NDUFB3; NADH:ubiquinone oxidoreductase subunit B3 (GeneID 4709)
NDUFB4; NADH:ubiquinone oxidoreductase subunit B4 (GeneID 4710)
NDUFB5; NADH:ubiquinone oxidoreductase subunit B5 (GeneID 4711)
NDUFB6; NADH:ubiquinone oxidoreductase subunit B6 (GeneID 4712)
NDUFB7; NADH:ubiquinone oxidoreductase subunit B7 (GeneID 4713)
NDUFB8; NADH:ubiquinone oxidoreductase subunit B8 (GeneID 4714)
NDUFB9; NADH:ubiquinone oxidoreductase subunit B9 (GeneID 4715)
NDUFB10; NADH:ubiquinone oxidoreductase subunit B10 (GeneID 4716)
NDUFB11; NADH:ubiquinone oxidoreductase subunit B11 (GeneID 54539)
NDUFC1; NADH:ubiquinone oxidoreductase subunit C1 (GeneID 4717)
NDUFC2; NADH:ubiquinone oxidoreductase subunit C2 (GeneID 4718)

Network maps
Parkinson disease (nt06463)
Pathways of neurodegeneration (nt06466)

Pathways
Parkinson disease (hsa05012)

Diseases
Parkinson disease (H00057)

References
Franco-Iborra S et al. The Parkinson Disease Mitochondrial Hypothesis: Where Are We at? Neuroscientist 22:266-77 (2016) doi:10.1177/1073858415574600
Bose A and Beal MF. Mitochondrial dysfunction in Parkinson's disease. J Neurochem 139 Suppl 1:216-231 (2016) doi:10.1111/jnc.13731
Cali T et al. Mitochondria, calcium, and endoplasmic reticulum stress in Parkinson's disease. Biofactors 37:228-40 (2011) doi:10.1002/biof.159
